Type: protein
Organism: Homo sapiens

Targets:
1. [this protein] is a component of Exocyst_EXOC6 variant (complex). PMID 26240175
2. [this protein] is a component of Exocyst_EXOC6B variant (complex). PMID 26240175

Regulator: EXOC2
Identifier: Q96KP1
Protein name: Exocyst complex component 2